NAPG
Organism: Homo sapiens
Identifier: Q99747
Protein name: Gamma-soluble NSF attachment protein

Regulation collected from pathway and interaction resources:
AR (Androgen receptor) regulates transcription of NAPG [HTRIdb; PMID 20610535]
Binding partners, no direction known: NSF [HINT, HPRD, SPIKE; PMID 12554740, 20562859, 33961781, 35271311]; RAB11FIP5 [HINT, HPRD, Lit-BM-17; PMID 11278501, 12554740, 33961781]; STX8 [HPRD, SPIKE; PMID 10683148, 16189514]

Intercellular roles and location: intracellular